Curated chemical-gene interactions, Comparative Toxicogenomics Database
Organism: Rattus norvegicus

Effects on cell and tissue processes:
- [acetosulfame affects amine metabolic process] which results in decreased abundance of the compound, in Plasma (PMID 35588986)
- [2-amino-1-methyl-6-phenylimidazo(4,5-b)pyridine affects amino acid biosynthetic process] which results in decreased abundance of the compound, in Feces (PMID 33945839)
- [Lidocaine affects carboxylic acid metabolic process] which results in increased abundance of the compound, in Schwann Cells, Cell Line, Transformed (PMID 39580065)
- [Carticaine affects carboxylic acid transport] which results in increased secretion of the compound, in Schwann Cells, Cell Line, Transformed (PMID 39580065)
- [Cisplatin affects organic acid metabolic process] which results in decreased abundance of the compound, in Serum (PMID 39182635)

Compound: alpha-ketoisocaproic acid (MeSH C013082)
